A mathematical model

Compartments: cyt (size 2); nuc (size 1)

Species
- TGFb_R1_surface: in cyt; initial 7.37485
- TGFb_R2_surface: in cyt; initial 2.84858
- TGFb_R1_endo: in cyt; initial 17.1317
- TGFb_R2_endo: in cyt; initial 21.6329
- TGFb: in cyt; initial 100
- TGFb_In: in cyt; initial 0
- Active_R2: in cyt; initial 0
- Active_Rec: in cyt; initial 0
- Active_Rec_endo: in cyt; initial 0
- Inactive_Rec: in cyt; initial 0
- pS2_c: in cyt; initial 0
- S2_c: in cyt; initial 983.877
- S4_c: in cyt; initial 321.755
- pS2_pS2_S4_c: in cyt; initial 0
- pS2_pS2_pS2_c: in cyt; initial 0
- Smad7mRNA: in cyt; initial 0.0299845
- Smad7mRNA1: in nuc; initial 0.195085
- S7: in cyt; initial 5.60247
- pS2_n: in nuc; initial 0
- pS2_pS2_S4_n: in nuc; initial 0
- pS2_pS2_pS2_n: in nuc; initial 0
- S2_n: in nuc; initial 331.255
- S4_n: in nuc; initial 67.7834

Reactions
1. reaction1: TGFb => (nothing)
   modifier: TGFb_R2_surface (raises the rate)
   rate = cyt * Function_for_reaction1_0(TGFb, TGFb_R2_surface, k_medium, kf_R2_activation)
2. reaction2: TGFb_R2_surface => (nothing)
   modifier: TGFb (raises the rate)
   rate = cyt * Function_for_reaction2_0(TGFb, TGFb_R2_surface, kf_R2_activation)
3. reaction3: (nothing) => Active_R2
   modifiers: TGFb (raises the rate), TGFb_R2_surface (raises the rate)
   rate = cyt * Function_for_reaction3_0(TGFb, TGFb_R2_surface, kf_R2_activation)
4. reaction4: Active_R2 => (nothing)
   rate = cyt * Function_for_reaction4_0(Active_R2, index_kb_R2, kf_R2_activation)
5. reaction5: (nothing) => TGFb_R2_surface
   modifier: Active_R2 (raises the rate)
   rate = cyt * Function_for_reaction5_0(Active_R2, index_kb_R2, kf_R2_activation)
6. reaction6: (nothing) => TGFb
   modifier: Active_R2 (raises the rate)
   rate = cyt * Function_for_reaction6_0(Active_R2, index_kb_R2, k_medium, kf_R2_activation)
7. reaction7: TGFb_R1_surface + Active_R2 => Active_Rec
   rate = cyt * kf_R1_activation * TGFb_R1_surface * Active_R2
8. reaction8: Active_Rec => TGFb_R1_surface + Active_R2
   rate = cyt * Function_for_reaction8_0(Active_Rec, index_kb_R1, kf_R1_activation)
9. reaction9: Active_Rec_endo => TGFb_R1_endo + TGFb_In
   rate = cyt * kdeg_R2 * Active_Rec_endo
10. reaction10: Active_Rec_endo => TGFb_R2_endo + TGFb_In
   rate = cyt * kdeg_R1 * Active_Rec_endo
11. reaction11: Active_Rec_endo => TGFb_R1_endo + TGFb_R2_endo
   rate = cyt * kin_deg_Ligand * Active_Rec_endo
12. reaction12: TGFb_R1_endo => (nothing)
   rate = cyt * kdeg_R1 * TGFb_R1_endo
13. reaction13: TGFb_R2_endo => (nothing)
   rate = cyt * kdeg_R2 * TGFb_R2_endo
14. reaction14: Active_Rec + S7 => Inactive_Rec
   rate = cyt * kf_Seq_S7_Rec * Active_Rec * S7
15. reaction15: Inactive_Rec => Active_Rec + S7
   rate = cyt * Function_for_reaction15_0(Inactive_Rec, index_seq_kb, kf_Seq_S7_Rec)
16. reaction16: Inactive_Rec => TGFb_R1_endo + TGFb_R2_endo + S7
   rate = cyt * Function_for_reaction16_0(Inactive_Rec, index_induced_ligand_deg, kin_deg_Ligand)
17. reaction17: Inactive_Rec => TGFb_R1_endo + TGFb_In + S7
   rate = cyt * Function_for_reaction17_0(Inactive_Rec, index_induced_R2_deg, kdeg_R2)
18. reaction18: TGFb_R1_surface => TGFb_R1_endo
   rate = cyt * k_in_R1_C4 * TGFb_R1_surface
19. reaction19: TGFb_R2_surface => TGFb_R2_endo
   rate = cyt * k_in_R2_C4 * TGFb_R2_surface
20. reaction20: TGFb_R1_endo => TGFb_R1_surface
   rate = cyt * Function_for_reaction20_1(TGFb_R1_endo, index_k_out_1_relative_speed_C4, k_in_R1_C4)
21. reaction21: TGFb_R2_endo => TGFb_R2_surface
   rate = cyt * Function_for_reaction21_1(TGFb_R2_endo, index_k_out_2_relative_speed_C4, k_in_R2_C4)
22. reaction22: Active_Rec => Active_Rec_endo
   rate = cyt * Function_for_reaction22_1(Active_Rec, index_active_Rec_internalize_C4, k_in_R1_C4)
23. reaction23: Active_Rec_endo => TGFb_R1_endo + TGFb_R2_endo + TGFb_In
   rate = cyt * k_disso_Active_Rec * Active_Rec_endo
24. reaction24: TGFb_In => (nothing)
   rate = cyt * kin_deg_Ligand * TGFb_In
25. reaction25: TGFb => (nothing)
   rate = cyt * kout_deg_Ligand_100pM * TGFb
26. reaction26: S2_c => pS2_c
   modifier: Active_Rec_endo (raises the rate)
   rate = cyt * Function_for_reaction26_0(Active_Rec_endo, S2_c, k_phosphorylation)
27. reaction27: 2 pS2_c + S4_c => pS2_pS2_S4_c
   rate = cyt * kf_trimmer * pS2_c^2 * S4_c
28. reaction28: pS2_pS2_S4_c => 2 pS2_c + S4_c
   rate = cyt * kb_trimmer * pS2_pS2_S4_c
29. reaction29: 2 pS2_n + S4_n => pS2_pS2_S4_n
   rate = nuc * kf_trimmer * pS2_n^2 * S4_n
30. reaction30: pS2_pS2_S4_n => 2 pS2_n + S4_n
   rate = nuc * kb_trimmer * pS2_pS2_S4_n
31. reaction31: 3 pS2_c => pS2_pS2_pS2_c
   rate = cyt * Function_for_reaction31_2(index_kf_homotrimer, kf_trimmer, pS2_c)
32. reaction32: pS2_pS2_pS2_c => 3 pS2_c
   rate = cyt * Function_for_reaction32_3(index_kb_homotrimer, kb_trimmer, pS2_pS2_pS2_c)
33. reaction33: 3 pS2_n => pS2_pS2_pS2_n
   rate = nuc * Function_for_reaction33_2(index_kf_homotrimer, kf_trimmer, pS2_n)
34. reaction34: pS2_pS2_pS2_n => 3 pS2_n
   rate = nuc * Function_for_reaction34_2(index_kb_homotrimer, kb_trimmer, pS2_pS2_pS2_n)
35. reaction35: S2_c => S2_n
   rate = Function_for_reaction35_2(S2_c, S2_import_to_nuc_C4, cyt)
36. reaction36: S2_n => S2_c
   rate = Function_for_reaction36_2(S2_export_from_nuc_C4, S2_n, nuc)
37. reaction37: S4_c => S4_n
   rate = Function_for_reaction37_2(S4_c, S4_import_to_nuc_C4, cyt)
38. reaction38: S4_n => S4_c
   rate = Function_for_reaction38_2(S4_export_from_nuc_C4, S4_n, nuc)
39. reaction39: pS2_c => pS2_n
   rate = Function_for_reaction39_2(S2_import_to_nuc_C4, cyt, pS2_c)
40. reaction40: pS2_n => pS2_c
   rate = Function_for_reaction40_2(S2_export_from_nuc_C4, nuc, pS2_n)
41. reaction41: pS2_pS2_S4_c => pS2_pS2_S4_n
   rate = Function_for_reaction41_2(Trimer_import_to_nuc, cyt, pS2_pS2_S4_c)
42. reaction42: pS2_pS2_pS2_c => pS2_pS2_pS2_n
   rate = Function_for_reaction42_0(Trimer_import_to_nuc, cyt, pS2_pS2_pS2_c)
43. reaction43: pS2_n => S2_n
   rate = nuc * k_Dephos_C4 * pS2_n
44. reaction44: pS2_pS2_S4_n => pS2_n + S2_n + S4_n
   rate = nuc * Function_for_reaction44_2(index_trimer_dephos, k_Dephos_C4, pS2_pS2_S4_n)
45. reaction45: (nothing) => S2_c
   rate = cyt * Function_for_reaction45_2(S2_export_from_nuc_C4, S2_import_to_nuc_C4, S2_total_C4, kdeg_S2)
46. reaction46: (nothing) => S4_c
   rate = cyt * Function_for_reaction46_2(S4_export_from_nuc_C4, S4_import_to_nuc_C4, S4_total_C4, kdeg_S4)
47. reaction47: (nothing) => TGFb_R1_surface
   rate = cyt * Function_for_reaction47_2(R1_total_C4, index_k_out_1_relative_speed_C4, k_in_R1_C4, kdeg_R1)
48. reaction48: (nothing) => TGFb_R2_surface
   rate = cyt * Function_for_reaction48_0(R2_total_C4, index_k_out_2_relative_speed_C4, k_in_R2_C4, kdeg_R2)
49. reaction51: (nothing) => Smad7mRNA1
   modifier: pS2_pS2_S4_n (raises the rate)
   rate = nuc * Function_for_reaction51_2(DRB, K_mran, S7KD, hill_fact1, k_induced_S7_production_C4, mRNA_prod_C4, pS2_pS2_S4_n)
50. reaction52: Smad7mRNA1 => Smad7mRNA
   rate = Function_for_reaction52_3(Smad7mRNA1, export_cytoplasm, nuc)
51. reaction53: (nothing) => S7
   modifier: Smad7mRNA (raises the rate)
   rate = cyt * Function_for_reaction53_0(Smad7mRNA, k_S7_protein_C4)
52. reaction54: S2_c => (nothing)
   rate = cyt * kdeg_S2 * S2_c
53. reaction55: S2_n => (nothing)
   rate = nuc * kdeg_S2 * S2_n
54. reaction56: pS2_n => (nothing)
   rate = nuc * kdeg_S2 * pS2_n
55. reaction57: pS2_c => (nothing)
   rate = cyt * kdeg_S2 * pS2_c
56. reaction58: S4_c => (nothing)
   rate = cyt * kdeg_S4 * S4_c
57. reaction59: S4_n => (nothing)
   rate = nuc * kdeg_S4 * S4_n
58. reaction60: pS2_pS2_S4_c => pS2_c + S4_c
   rate = cyt * kdeg_S2 * pS2_pS2_S4_c
59. reaction61: pS2_pS2_S4_c => 2 pS2_c
   rate = cyt * kdeg_S4 * pS2_pS2_S4_c
60. reaction62: pS2_pS2_pS2_c => 2 pS2_c
   rate = cyt * kdeg_S2 * pS2_pS2_pS2_c
61. reaction63: pS2_pS2_S4_n => pS2_n + S4_n
   rate = nuc * kdeg_S2 * pS2_pS2_S4_n
62. reaction64: pS2_pS2_S4_n => 2 pS2_n
   rate = nuc * kdeg_S4 * pS2_pS2_S4_n
63. reaction65: pS2_pS2_pS2_n => 2 pS2_n
   rate = nuc * kdeg_S2 * pS2_pS2_pS2_n
64. reaction66: Smad7mRNA1 => (nothing)
   rate = nuc * kmRNA1deg_S7 * Smad7mRNA1
65. reaction67: Smad7mRNA => (nothing)
   rate = cyt * kmRNAdeg_S7 * Smad7mRNA
66. reaction68: S7 => (nothing)
   rate = cyt * kdeg_S7 * S7

Rules and equations
- NUC_CYT_SMAD2 = (2 * pS2_pS2_S4_n + pS2_n + S2_n + 3 * pS2_pS2_pS2_n) / (2 * pS2_pS2_S4_c + pS2_c + S2_c + 3 * pS2_pS2_pS2_c)

Functions
- Function_for_reaction1_0(TGFb, TGFb_R2_surface, k_medium, kf_R2_activation) = TGFb * TGFb_R2_surface * kf_R2_activation / k_medium
- Function_for_reaction2_0(TGFb, TGFb_R2_surface, kf_R2_activation) = TGFb * TGFb_R2_surface * kf_R2_activation
- Function_for_reaction17_0(Inactive_Rec, index_induced_R2_deg, kdeg_R2) = Inactive_Rec * index_induced_R2_deg * kdeg_R2
- Function_for_reaction6_0(Active_R2, index_kb_R2, k_medium, kf_R2_activation) = Active_R2 * index_kb_R2 * kf_R2_activation / k_medium
- Function_for_reaction3_0(TGFb, TGFb_R2_surface, kf_R2_activation) = TGFb * TGFb_R2_surface * kf_R2_activation
- Function_for_reaction16_0(Inactive_Rec, index_induced_ligand_deg, kin_deg_Ligand) = Inactive_Rec * index_induced_ligand_deg * kin_deg_Ligand
- Function_for_reaction15_0(Inactive_Rec, index_seq_kb, kf_Seq_S7_Rec) = Inactive_Rec * index_seq_kb * kf_Seq_S7_Rec
- Function_for_reaction8_0(Active_Rec, index_kb_R1, kf_R1_activation) = Active_Rec * index_kb_R1 * kf_R1_activation
- Function_for_reaction4_0(Active_R2, index_kb_R2, kf_R2_activation) = Active_R2 * index_kb_R2 * kf_R2_activation
- Function_for_reaction5_0(Active_R2, index_kb_R2, kf_R2_activation) = Active_R2 * index_kb_R2 * kf_R2_activation
- Function_for_reaction21_1(TGFb_R2_endo, index_k_out_2_relative_speed_C4, k_in_R2_C4) = TGFb_R2_endo * index_k_out_2_relative_speed_C4 * k_in_R2_C4
- Function_for_reaction20_1(TGFb_R1_endo, index_k_out_1_relative_speed_C4, k_in_R1_C4) = TGFb_R1_endo * index_k_out_1_relative_speed_C4 * k_in_R1_C4
- Function_for_reaction31_2(index_kf_homotrimer, kf_trimmer, pS2_c) = index_kf_homotrimer * kf_trimmer * pS2_c^3
- Function_for_reaction22_1(Active_Rec, index_active_Rec_internalize_C4, k_in_R1_C4) = Active_Rec * index_active_Rec_internalize_C4 * k_in_R1_C4
- Function_for_reaction26_0(Active_Rec_endo, S2_c, k_phosphorylation) = Active_Rec_endo * S2_c * k_phosphorylation
- Function_for_reaction52_3(Smad7mRNA1, export_cytoplasm, nuc) = nuc * Smad7mRNA1 * export_cytoplasm
- Function_for_reaction53_0(Smad7mRNA, k_S7_protein_C4) = Smad7mRNA * k_S7_protein_C4
- Function_for_reaction32_3(index_kb_homotrimer, kb_trimmer, pS2_pS2_pS2_c) = index_kb_homotrimer * kb_trimmer * pS2_pS2_pS2_c
- Function_for_reaction40_2(S2_export_from_nuc_C4, nuc, pS2_n) = nuc * S2_export_from_nuc_C4 * pS2_n
- Function_for_reaction37_2(S4_c, S4_import_to_nuc_C4, cyt) = cyt * S4_c * S4_import_to_nuc_C4
- Function_for_reaction46_2(S4_export_from_nuc_C4, S4_import_to_nuc_C4, S4_total_C4, kdeg_S4) = S4_total_C4 * (S4_import_to_nuc_C4 * kdeg_S4 + S4_export_from_nuc_C4 * kdeg_S4 + kdeg_S4^2) / (2 * S4_import_to_nuc_C4 + S4_export_from_nuc_C4 + kdeg_S4)
- Function_for_reaction34_2(index_kb_homotrimer, kb_trimmer, pS2_pS2_pS2_n) = index_kb_homotrimer * kb_trimmer * pS2_pS2_pS2_n
- Function_for_reaction38_2(S4_export_from_nuc_C4, S4_n, nuc) = nuc * S4_n * S4_export_from_nuc_C4
- Function_for_reaction36_2(S2_export_from_nuc_C4, S2_n, nuc) = nuc * S2_n * S2_export_from_nuc_C4
- Function_for_reaction42_0(Trimer_import_to_nuc, cyt, pS2_pS2_pS2_c) = cyt * Trimer_import_to_nuc * pS2_pS2_pS2_c
- Function_for_reaction33_2(index_kf_homotrimer, kf_trimmer, pS2_n) = index_kf_homotrimer * kf_trimmer * pS2_n^3
- Function_for_reaction35_2(S2_c, S2_import_to_nuc_C4, cyt) = cyt * S2_c * S2_import_to_nuc_C4
- Function_for_reaction39_2(S2_import_to_nuc_C4, cyt, pS2_c) = cyt * S2_import_to_nuc_C4 * pS2_c
- Function_for_reaction47_2(R1_total_C4, index_k_out_1_relative_speed_C4, k_in_R1_C4, kdeg_R1) = R1_total_C4 * k_in_R1_C4 * kdeg_R1^2 / (k_in_R1_C4 * kdeg_R1 + kdeg_R1^2 + index_k_out_1_relative_speed_C4 * k_in_R1_C4 * kdeg_R1)
- Function_for_reaction45_2(S2_export_from_nuc_C4, S2_import_to_nuc_C4, S2_total_C4, kdeg_S2) = S2_total_C4 * (S2_import_to_nuc_C4 * kdeg_S2 + S2_export_from_nuc_C4 * kdeg_S2 + kdeg_S2^2) / (2 * S2_import_to_nuc_C4 + S2_export_from_nuc_C4 + kdeg_S2)
- Function_for_reaction41_2(Trimer_import_to_nuc, cyt, pS2_pS2_S4_c) = cyt * Trimer_import_to_nuc * pS2_pS2_S4_c
- Function_for_reaction51_2(DRB, K_mran, S7KD, hill_fact1, k_induced_S7_production_C4, mRNA_prod_C4, pS2_pS2_S4_n) = DRB * S7KD * (mRNA_prod_C4 + k_induced_S7_production_C4 * pS2_pS2_S4_n^hill_fact1 / (K_mran^hill_fact1 + pS2_pS2_S4_n^hill_fact1))
- Function_for_reaction44_2(index_trimer_dephos, k_Dephos_C4, pS2_pS2_S4_n) = index_trimer_dephos * k_Dephos_C4 * pS2_pS2_S4_n
- Function_for_reaction48_0(R2_total_C4, index_k_out_2_relative_speed_C4, k_in_R2_C4, kdeg_R2) = R2_total_C4 * k_in_R2_C4 * kdeg_R2^2 / (k_in_R2_C4 * kdeg_R2 + kdeg_R2^2 + index_k_out_2_relative_speed_C4 * k_in_R2_C4 * kdeg_R2)

Parameters
DRB = 1; K_mran = 223.586; R1_total_C4 = 24.5066; R2_total_C4 = 24.4815; S2_export_from_nuc_C4 = 3.10181; S2_import_to_nuc_C4 = 0.52225; S2_total_C4 = 1315.13; S4_export_from_nuc_C4 = 0.233731; S4_import_to_nuc_C4 = 0.0251256; S4_total_C4 = 389.538; S7KD = 1; Trimer_import_to_nuc = 0.144035
export_cytoplasm = 0.0304373; hill_fact1 = 3.9863; index_active_Rec_internalize_C4 = 0.922504; index_induced_R2_deg = 1.00038; index_induced_ligand_deg = 2.72107; index_k_out_1_relative_speed_C4 = 0.284103; index_k_out_2_relative_speed_C4 = 0.13081; index_kb_R1 = 1.6129; index_kb_R2 = 8.70499; index_kb_homotrimer = 0.0163922; index_kf_homotrimer = 4.48579; index_seq_kb = 0.000865132
index_trimer_dephos = 2.61014; k_Dephos_C4 = 0.0704492; k_S7_protein_C4 = 0.191334; k_disso_Active_Rec = 0.0010394; k_in_R1_C4 = 0.40074; k_in_R2_C4 = 1.15271; k_induced_S7_production_C4 = 9.74384; k_medium = 2e+06; k_phosphorylation = 0.070156; kb_trimmer = 1.60773; kdeg_R1 = 0.0586584; kdeg_R2 = 0.00100039
kdeg_S2 = 0.000514084; kdeg_S4 = 0.00480203; kdeg_S7 = 0.00102402; kf_R1_activation = 4.98549; kf_R2_activation = 4.95559; kf_Seq_S7_Rec = 0.882455; kf_trimmer = 4.81425; kin_deg_Ligand = 0.720182; kmRNA1deg_S7 = 0.00523181; kmRNAdeg_S7 = 0.0990158; kout_deg_Ligand_100pM = 0.000361896; mRNA_prod_C4 = 0.00695852

Initial assignments
- TGFb_R1_surface = R1_total_C4 * kdeg_R1 * (kdeg_R1 + index_k_out_1_relative_speed_C4 * k_in_R1_C4) / (k_in_R1_C4 * kdeg_R1 + kdeg_R1^2 + index_k_out_1_relative_speed_C4 * k_in_R1_C4 * kdeg_R1)
- TGFb_R2_surface = R2_total_C4 * kdeg_R2 * (kdeg_R2 + index_k_out_2_relative_speed_C4 * k_in_R2_C4) / (k_in_R2_C4 * kdeg_R2 + kdeg_R2^2 + index_k_out_2_relative_speed_C4 * k_in_R2_C4 * kdeg_R2)
- TGFb_R1_endo = R1_total_C4 * k_in_R1_C4 * kdeg_R1 / (k_in_R1_C4 * kdeg_R1 + kdeg_R1^2 + index_k_out_1_relative_speed_C4 * k_in_R1_C4 * kdeg_R1)
- TGFb_R2_endo = R2_total_C4 * k_in_R2_C4 * kdeg_R2 / (k_in_R2_C4 * kdeg_R2 + kdeg_R2^2 + index_k_out_2_relative_speed_C4 * k_in_R2_C4 * kdeg_R2)
- S2_c = S2_total_C4 * (S2_export_from_nuc_C4 + kdeg_S2) / (2 * S2_import_to_nuc_C4 + S2_export_from_nuc_C4 + kdeg_S2)
- S4_c = S4_total_C4 * (S4_export_from_nuc_C4 + kdeg_S4) / (2 * S4_import_to_nuc_C4 + S4_export_from_nuc_C4 + kdeg_S4)
- Smad7mRNA = export_cytoplasm * mRNA_prod_C4 / (2 * kmRNAdeg_S7 * (export_cytoplasm + kmRNA1deg_S7))
- Smad7mRNA1 = mRNA_prod_C4 / (export_cytoplasm + kmRNA1deg_S7)
- S7 = export_cytoplasm * k_S7_protein_C4 * mRNA_prod_C4 / (2 * kdeg_S7 * kmRNAdeg_S7 * (export_cytoplasm + kmRNA1deg_S7))
- S2_n = 2 * S2_total_C4 * S2_import_to_nuc_C4 / (2 * S2_import_to_nuc_C4 + S2_export_from_nuc_C4 + kdeg_S2)
- S4_n = 2 * S4_total_C4 * S4_import_to_nuc_C4 / (2 * S4_import_to_nuc_C4 + S4_export_from_nuc_C4 + kdeg_S4)

This is Strasen2018 – TGFβ SMAD Signalling Class 4 (BioModels BIOMD0000001001, file Figure_5A_class4.xml).